PTCHD4 (Homo sapiens): relations recorded in Comparative Toxicogenomics Database
Gene-to-gene relations here were derived automatically, often by joining two papers through a shared chemical. They need not mean that one gene acts on the other.

PTCHD4 has its expression controlled by NOG [PMID 27188386].
PTCHD4 is affected by 2,2',5,5'-tetrachlorobiphenyl [PMID 36804509]; Arsenic [PMID 24525453]; N(alpha)-methyl-L-tryptophan [PMID 31054353]; N-methyl-4-phenylpyridinium [PMID 24810058]; aflatoxin B1 [PMID 20106945, 21632981, 27153756]; benzo[a]pyrene [PMID 20106945, 21632981]; bisphenol A [PMID 30903817]; cadmium dichloride [PMID 26314618]; carbamazepine [PMID 25979313]; cisplatin [PMID 27392435]; cyclosporin A [PMID 25562108]; disodium selenite [PMID 24383545]; dorsomorphin [PMID 27188386]; lucanthone [PMID 21148553]; methotrexate [PMID 24449571]; paracetamol [PMID 22230336, 29067470]; phenylmercury acetate [PMID 26272509, 27188386]; progesterone [PMID 20864642]; quercetin [PMID 21632981]; quinolin-8-ol [PMID 21632981]; sunitinib [PMID 31533062]; thimerosal [PMID 27188386]; triclosan [PMID 30510588]; urethane [PMID 28818685].